Hemgn (MGI:MGI:2136910)
GO-CAM causal activity model. Organism: Mus musculus.

Annotated activities:
- Hemgn has no recorded molecular function [GO_REF:0000015]
Other statements:
- Hemgn (located in nucleoplasm) [PMID 11404085]